Organism: Arabidopsis thaliana
Source: AGRIS AtRegNet

Targets (1):
- PHB (AT2G34710), Homeobox-leucine zipper family protein / lipid-binding START domain-containing protein: direct, Taylor-Teeples et al. 2014, PMID 25533953

Regulon: AT5G63280 regulon
Regulator gene: C2H2-like zinc finger protein
